NarX Two-Component Signal Transduction System, nitrate dependent

Organism: Escherichia coli K-12 MG1655
Source: EcoCyc 27.1

Steps:
1. NarX-N-phospho-L-histidine [inner membrane] + NARL-MONOMER [cytosol] => PHOSPHO-NARL [cytosol] + sensor histidine kinase NarX [inner membrane (sensu Gram-negative Bacteria)] (NARLX-RXN)
   no enzyme is linked to this step in the database
2. ATP [cytosol] + sensor histidine kinase NarX [inner membrane (sensu Gram-negative Bacteria)] => ADP [cytosol] + NarX-N-phospho-L-histidine [inner membrane] (NARX-RXN)
   no enzyme is linked to this step in the database
3. NarX-N-phospho-L-histidine [inner membrane] + DNA-binding transcriptional dual regulator NarP [cytosol] => DNA-binding transcriptional dual regulator NarP-phosphorylated [cytosol] + sensor histidine kinase NarX [membrane] (NARPX-RXN)
   no enzyme is linked to this step in the database

Genes (3): narP, narX, narL

Identifier: PWY0-1515
Pathway class: Signal transduction pathways
Evidence: computational, experimental
References: PMID 33089915, 19968795, 16377617, 35994658, 15522865, 2649492, 2657652, 2544557

Summary:
In E. coli K-12 the two paralogous two-component systems NarXL and NarQP collaborate to control anaerobic respiratory gene expression in response to nitrate and nitrite. NarX and NarQ are the sensor histidine kinases, NarL and NarP the response regulators. The systems have a discriminatory response to nitrate and nitrite and there is cross talk between the sensor kinases and the response regulators. In this way a complex response to the dynamic ratio of nitrate and nitrite during anaerobiosis is mediated.

Reviews: [PMID 8412692, 7855431, 12546643]
